A drug

Properties
- Formula: C14H12O3
- Exact mass: 228.0786
- Mol weight: 228.24

Efficacy
- Ultraviolet screen

This drug is Oxybenzone (USP/INN).
KEGG drug D05309
Also called: Uvinul 40 (TN)

Comment
- Component of Shade uvaguard (TN)
- Same as: C14285

Cross-references
- CAS: 131-57-7
- PubChem: 47207008
- LigandBox: D05309
- NIKKAJI: J5.562J
